# Methyldopa Drug Metabolism Action Pathway (SMP0143398)

Organism: Homo sapiens
Category: Drug Action

## Compounds and other labels in the diagram
Methyldopa